Organism: Salmonella typhi

Member: Putative polysaccharide export protein wza, gene wza (STY2331), UniProt Q8Z5G4
  Location: Cell outer membrane; Multi-pass membrane protein
  Function: Probably involved in the export of the extracellular polysaccharide colanic acid from the cell to medium.
Member: Low molecular weight protein-tyrosine-phosphatase Wzb, gene wzb (STY2330), UniProt Q8Z5G5, EC 3.1.3.48
  O-phospho-L-tyrosyl-[protein] + H2O = L-tyrosyl-[protein] + phosphate [RHEA:10684]
Member: Tyrosine-protein kinase wzc, gene wzc (STY2329), UniProt Q8Z5G6, EC 2.7.10.-
  L-tyrosyl-[protein] + ATP = O-phospho-L-tyrosyl-[protein] + ADP + H(+) [RHEA:10596]
  Regulation: Dephosphorylated and activated by wzb.
  Location: Cell inner membrane; Multi-pass membrane protein

Pathway: exopolysaccharide biosynthesis (glycan metabolism) in Salmonella typhi.
